Pathway figure: Skeletal muscle carnitine loading increases energy expenditure, modulates fuel metabolism gene networks and prevents body fat accumulation in humans
Paper: Skeletal muscle carnitine loading increases energy expenditure, modulates fuel metabolism gene networks and prevents body fat accumulation in humans. Francis B Stephens, et al. J Physiol. 2013 Sep 15;591(Pt 18):4655-4666. PMC3784205, Figure 6
Text mining of the figure suggests these Homo sapiens genes: PNPLA2, CPT1B, PDK2, CPT2, TFAM

Caption: Schematic diagram illustrating the proposed increase in resting skeletal muscle fat metabolism (red arrows), gene networks (shaded areas) and expression of highly significant genes (FDR < 1%; highlighted in yellow) following 12 weeks of carnitine and carbohydrate supplementation (Carnitine) compared with carbohydrate supplementation alone (Control). [1] An increase in skeletal muscle carnitine content increases carnitine palmitoyltransferase 1 (CPT1) and fatty acid flux within skeletal muscle, reflected by an increase in long-chain acyl-CoA content. This suggestion is supported by an increase in ‘PPAR signalling’ and ‘fatty acid metabolism’ gene networks (red shaded area), and increases in gene expression of PNPLA2 and CPT1B, which encode rate-limiting steps in intramyocellular lipid (IMCL) hydrolysis and fatty acid oxidation, respectively. [2] We have previously demonstrated that the resulting carnitine-mediated increase in fatty acid flux and β-oxidation acutely inhibits carbohydrate oxidation at the level of the pyruvate dehydrogenase (PDH) complex (). The present study suggests that chronic regulation at the level of PDH with prolonged elevation of muscle carnitine content likely occurs via increased fatty acid flux increasing PDK2 gene expression directly, or via increased forkhead box class O transcription factor (FOXO3) gene expression. [3] Whether increased fatty acid flux and a IMCL hydrolysis resulted in reduced fatty acid metabolite accumulation and improved insulin sensitivity [4] in the face of overfeeding in the present study requires further investigation, particularly as the ‘insulin signalling pathway’ was the most significantly upregulated gene network (blue shaded area).
